tobramycin + carbamoyl adenylate = nebramycin 5' + AMP + H(+)
Rhea reaction RHEA:36383

Left side:
- tobramycin [tobramycin(5+)]: CHEBI:73678; formula C18H42N5O9, charge 5; SMILES [NH3+]C[C@H]1O[C@H](O[C@H]2[C@H](O)[C@@H](O[C@H]3O[C@H](CO)[C@@H](O)[C@H]([NH3+])[C@H]3O)[C@H]([NH3+])C[C@@H]2[NH3+])[C@H]([NH3+])C[C@@H]1O
- carbamoyl adenylate [carbamoyl adenylate(1−)]: CHEBI:73674; formula C11H14N6O8P, charge -1; SMILES NC(=O)OP(=O)([O-])OC[C@H]1O[C@@H](n2cnc3c(N)ncnc32)[C@H](O)[C@@H]1O
Right side:
- nebramycin 5' [nebramycin 5'(5+)]: CHEBI:73679; formula C19H43N6O10, charge 5; SMILES NC(=O)OC[C@H]1O[C@H](O[C@@H]2[C@@H](O)[C@H](O[C@H]3O[C@H](C[NH3+])[C@@H](O)C[C@H]3[NH3+])[C@@H]([NH3+])C[C@H]2[NH3+])[C@H](O)[C@@H]([NH3+])[C@@H]1O
- AMP [adenosine 5'-monophosphate(2−)]: CHEBI:456215; formula C10H12N5O7P, charge -2; SMILES Nc1ncnc2c1ncn2[C@@H]1O[C@H](COP(=O)([O-])[O-])[C@@H](O)[C@H]1O
- H(+) [hydron]: CHEBI:15378; formula H, charge 1; SMILES [H+]
Reaction SMILES (left to right): [NH3+]C[C@H]1O[C@H](O[C@H]2[C@H](O)[C@@H](O[C@H]3O[C@H](CO)[C@@H](O)[C@H]([NH3+])[C@H]3O)[C@H]([NH3+])C[C@@H]2[NH3+])[C@H]([NH3+])C[C@@H]1O.NC(=O)OP(=O)([O-])OC[C@H]1O[C@@H](N2C=NC3=C2N=CN=C3N)[C@H](O)[C@@H]1O>>NC(=O)OC[C@H]1O[C@H](O[C@@H]2[C@@H](O)[C@H](O[C@H]3O[C@H](C[NH3+])[C@@H](O)C[C@H]3[NH3+])[C@@H]([NH3+])C[C@H]2[NH3+])[C@H](O)[C@@H]([NH3+])[C@@H]1O.NC1=NC=NC2=C1N=CN2[C@@H]1O[C@H](COP(=O)([O-])[O-])[C@@H](O)[C@H]1O.[H+]
Status: approved, chemically balanced.
Cross-references: MetaCyc RXN-13168; KEGG R10543
Comment: RHEA:36383 part of RHEA:42096

Enzymes curated in Swiss-Prot (1 proteins, 1 organisms):
- Streptoalloteichus tenebrarius (strain ATCC 17920 / DSM 40477 / JCM 4838 / CBS 697.72 / NBRC 16177 / NCIMB 11028 / NRRL B-12390 / A12253. 1 / ISP 5477) (Streptomyces tenebrarius): tobZ, nebramycin 5' synthase (Q70IY1; physiological direction left-to-right; experimental; PMID:22383337)

Literature: PMID:22383337
